Telomere C-strand synthesis initiation

Organism: Homo sapiens
Source: Reactome R-HSA-174430; GO: telomere maintenance via semi-conservative replication (GO:0032201)

DNA polymerases are not capable of de novo DNA synthesis and require synthesis of a primer, usually by a DNA-dependent RNA polymerase (primase) to begin DNA synthesis. In eukaryotic cells, the primer is synthesized by DNA polymerase alpha:primase. First, the DNA primase portion of this complex synthesizes approximately 6-10 nucleotides of RNA primer and then the DNA polymerase portion synthesizes an additional 20 nucleotides of DNA. There have been reports that TRF1 inhibits this activity at telomeres, though the mechanism and physiological relevance of this inhibition remain to be elucidated.
References, PMID: 6693436, 11395402, 11327863

Part of: Telomere C-strand (Lagging Strand) Synthesis

Steps in order:

Reaction 1: CST complex formation
Inputs: TEN1 + CTC1 + STN1
Outputs: CST complex
Takes place in: nucleoplasm
CTC1, STN1 and TEN1, orthologs of S. cerrevisiae proteins Cdc13, Stn1 and Ten1, respectively, form the CST complex. This evolutionarily conserved complex plays a role in telomere maintenance (Miyake et al. 2009).
Where:
  CST complex = complex of TEN1, CTC1, STN1
References, PMID: 19854130
Next: step 2, step 3

Reaction 2: DNA polymerase:primase binds G-strand of the telomere
Inputs: primosome + CST complex + Telomeric G-strand chromosome end with two additional single strand repeats
Outputs: POLA:primase:G-strand extended telomere end
Takes place in: nucleoplasm
Binding of the polymerase alpha complex and the CST (Ctc1-Stn1-Ten1) complex to the telomeric DNA ends inhibits further extension of the G-strand by telomerase. The loading of the DNA polymerase alpha to telomeres does not depend on the CST complex, but the CST complex is needed for cessation of telomerase activity and for synthesis of RNA primers by the primase component of the DNA polymerase alpha (Feng et al. 2018. Gu et al. 2018).
Where:
  primosome = complex of POLA2, POLA1, PRIM1:PRIM2
  PRIM1:PRIM2 = complex of PRIM2, PRIM1
  Telomeric G-strand chromosome end with two additional single strand repeats = complex of Shelterin complex, polynucleotide
  Shelterin complex = complex of TINF2, ACD, TERF1 homodimer, POT1, 2 TERF2IP, TERF2 homodimer
  TERF1 homodimer = complex of 2 TERF1
  TERF2 homodimer = complex of 2 TERF2
  POLA:primase:G-strand extended telomere end = complex of primosome, Shelterin complex, polynucleotide, CST complex
References, PMID: 29774655, 30026550
Follows, from another pathway: Disassociation of Telomerase RNP and the Chromosome End (in Telomere Extension By Telomerase)
Next: step 3

Reaction 3: The primase component of DNA polymerase:primase synthesizes a 6-10 nucleotide RNA primer on the G strand of the telomere
Inputs: POLA:primase:G-strand extended telomere end + NTP(4-)
Outputs: RNA primer:G-strand extended telomere end:POLA:primase
Takes place in: nucleoplasm
Enzyme or catalyst: POLA:primase:G-strand extended telomere end, DNA-directed RNA polymerase activity (active unit: PRIM1:PRIM2) (EC 2.7.7.6)
Activators (+): CST complex
The complementary C-strand at telomeres is synthesized by the DNA polymerase alpha:primase complex (Nakamura et al. 2005) using conventional RNA priming (Wang et al. 1984). Interaction of the DNA polymerase alpha complex with the G-strand-bound CST complex is needed for successful priming of the C-strand (Feng et al. 2018).
Where:
  NTP(4-) = nucleoside 5'-triphoshate(4-)
  RNA primer:G-strand extended telomere end:POLA:primase = complex of primosome, Shelterin complex, RNA primer, polynucleotide, CST complex
References, PMID: 6693436, 16314528, 30026550
Next: step 4

Reaction 4: The polymerase component of DNA polymerase alpha:primase synthesizes a 20-nucleotide primer on the G strand of the telomere
Inputs: RNA primer:G-strand extended telomere end:POLA:primase + dGTP + dATP + TTP + dCTP
Outputs: RNA primer:DNA primer:G-strand extended telomere:POLA:primase
Takes place in: nucleoplasm
Enzyme or catalyst: RNA primer:G-strand extended telomere end:POLA:primase, DNA-directed DNA polymerase activity (active unit: primosome) (EC 2.7.7.7)
The complementary C-strand at telomeres is synthesized by the polymerase alpha:primase complex using conventional RNA priming (Nakamura et al. 2005, Dai et al. 2010). This process is regulated by the CST complex (Dai et al. 2010, Feng et al. 2017, Feng et al. 2018) and CDK1 (Dai et al. 2010, Dai et al. 2012).
Where:
  TTP = dTTP(4-)
  RNA primer:DNA primer:G-strand extended telomere:POLA:primase = complex of RNA primer:G-strand extended telomere end:POLA:primase, DNA primer
References, PMID: 20639858, 28334750, 16314528, 30026550, 22871736
Leads on, in another pathway, to: RFC binding displaces Pol Alpha on the C-strand of the telomere (in Polymerase switching on the C-strand of the telomere)

Participating genes (13): ACD, CTC1, POLA1, POLA2, POT1, PRIM1, PRIM2, STN1, TEN1, TERF1, TERF2, TERF2IP, TINF2